hsa-miR-361-3p
Mus musculus, miRTarBase

Content: experimentally tested microRNA to target interactions; genes are those of the organism named

Weak evidence from HITS-CLIP聽, PMID 24038734 (1):
Dmpk
